Reaction: H2O + 2-Aminobenzoyl-QPQQP-3-nitrotyrosine-D <-> QP-3-nitrotyrosine-D + 2-Aminobenzoyl-QPQ (SABIO-RK)

Hordeum vulgare: Cysteine endopeptidases (EC 3.4.22). Source: Substrate specificity of barley cysteine endoproteases EP-A and EP-B (PMID 9576795).
  - 2-Aminobenzoyl-QPQQP-3-nitrotyrosine-D + H2O => QP-3-nitrotyrosine-D + 2-Aminobenzoyl-QPQ